A KEGG ortholog group

Pathways
Ribosome biogenesis in eukaryotes (map03008)

Functional classification
KEGG Orthology (KO) > Brite Hierarchies > Protein families: genetic information processing > Ribosome biogenesis
Ribosome biogenesis > Eukaryotic type > Pre-60S particles > GTPases

Name of this ortholog: nucleolar GTP-binding protein
KEGG ortholog K06943
Symbol: NOG1

Genes in model organisms
Homo sapiens (human): GTPBP4
Mus musculus (house mouse): Gtpbp4
Drosophila melanogaster (fruit fly): Non1
Caenorhabditis elegans (nematode): nog-1
Saccharomyces cerevisiae (budding yeast): NOG1
Arabidopsis thaliana (thale cress): AT1G10300, AT1G50920, PDE318, AT3G23860
Rattus norvegicus (rat): Gtpbp4
Danio rerio (zebrafish): gtpbp4
Schizosaccharomyces pombe (fission yeast): nog1
Oryza sativa japonica (Japanese rice): 4340389, 4342225, 4344710

Cross-references
COG: COG1084

References
Lo KY et al. Defining the pathway of cytoplasmic maturation of the 60S ribosomal subunit. Mol Cell 39:196-208 (2010) doi:10.1016/j.molcel.2010.06.018
Saveanu C et al. Sequential protein association with nascent 60S ribosomal particles. Mol Cell Biol 23:4449-60 (2003) doi:10.1128/MCB.23.13.4449-4460.2003
